Relations of Homo sapiens MGAT1 in KEGG, through Pathway Commons
The pairs below are inferred automatically from reactions and complexes. Any citations are for those, not for the pair itself.

MGAT1 catalyses a step that follows the step catalysed by B3GLCT; B4GALT5; ENTPD3; EXTL3; GBGT1; GCNT3; GCNT4; GXYLT1; GYS2; LFNG; MGAT5B; OGT; PLOD3; PNPT1; POGLUT1; POMGNT1.
MGAT1 catalyses a step that precedes the step catalysed by AK3; B3GLCT; ENTPD3; ENTPD5; EXTL3; GBGT1; GCNT3; GCNT4; GXYLT1; LFNG; MGAT5B; OGT; PLOD3; PNPT1; POGLUT1; POMGNT1.